The Threonine/Serine Exporter (ThrE) Family (TC 2.A.79)
=======================================================

Transporter Classification Database family. Class 2: Electrochemical Potential-driven Transporters; subclass 2.A: Porters (uniporters, symporters, antiporters).

A single member of the ThrE family has been characterized: the ThrE protein of Corynebacterium glutamicum (Simic et al., 2002). This protein (489aas) exhibits 10 putative TMSs and catalyzes the pmf-dependent efflux of threonine and serine (Kruse et al., 2002). It has close homologues in Mycobacterium tuberculosis (Rv 3737; 529aas; pirB70798) and Strepomyces coelicolor (578aas; pirT36336. However more distant homologues, some of which consist of 'spliced' two-component systems, are also found in E. coli, Vibrio cholera, Xylella fastidiosa, Saccharomyces cerevisiae, Schizosaccharomyces pombe and Methanobacterium thermoautotrophicum. Thus, members of the ThrE family are diverse in sequence and are ubiquitous, being found in bacteria, archaea and eukaryotes (Eggeling and Sahm, 2003; Yen et al., 2002).

The transport reaction catalyzed by ThrE is:

threonine or serine (in) + H+ (out) ⇌ threonine or serine (out) + H+ (in)